NPM3 (nucleophosmin/nucleoplasmin 3)
Signalling relations curated in SPIKE. Organism: Homo sapiens.

Upstream: MYC activates (+) NPM3 by transcription regulation. MYC putative target genes [Zeller 2006, PMID 17093053]
Interacts with: CEP126 (Y2H) [PMID 16169070, 17145710]